Reaction: Aphidicolan-16beta-ol = 9alpha-copalyl diphosphate
Not balanced or not checked.
Compounds:
- Aphidicolan-16beta-ol (MNXM1364483; seedM:cpd08688), C20H34O, charge 0, SMILES CC1(C)CCC[C@@]2(C)[C@H]1CC[C@H]1C[C@H]3C[C@@]12CC[C@@]3(C)O
- 9alpha-copalyl diphosphate (MNXM719; chebi:58622), C20H33O7P2, charge -3, SMILES C=C1CC[C@H]2C(C)(C)CCC[C@]2(C)[C@@H]1CC/C(C)=C/COP(=O)([O-])OP(=O)([O-])[O-]

The same reaction in each source database:
- ModelSEED: syn-Copalyl diphosphate = Aphidicolan-16beta-ol

Names: 9alpha-Copalyl-diphosphate diphosphate-lyase (aphidicolan-16beta-ol-forming); R06313; aphidicolan-16beta-ol synthase
EC numbers: 4.2.3.42 (aphidicolan-16beta-ol synthase)
Source identifiers: ModelSEED rxn04186
MetaNetX MNXR134614
